Increased, Catabolism of Muscle Protein
Key event 863, AOP-Wiki

Level of organisation: Organ
Organ: musculoskeletal system
Component: process protein catabolic process (GO:0030163), object muscle protein (D009124), action increased
Upstream events: Not Increased, Circulating Ketone Bodies
Downstream events: Decreased, Body Weight
Taxa (evidence): Homo sapiens (high), Mus musculus (high), Rattus rattus (moderate)
Life stages: Adults (high)
Sex: Male (high), Female (high)

Part of:
- Antagonist binding to PPARα leading to body-weight loss (AOP 6, as key event)

How it works:
After two to three days of fasting in humans, dietary glucose has been long-since expended and contribution to blood glucose from glycogen metabolism is reduced to zero (Cahill 2006). At this point, about two fifths of fatty acid metabolism in the whole body is dedicated to hepatic ketogenesis, largely in support of the energy demands of the brain, however the brain is still significantly supported by glucose derived from gluconeogenesis (Cahill 2006). PPARα knockout mice that were either fasted or exercised to exhaustion had diminished capacity for maintaining energetic substrates in serum (glucose and lactate) while showing diminished capacity for fatty acid oxidation (serum nonesterified fatty acids) and decreased ketogenesis resulting in hypoketonemia (decreased serum β-hydroxybutyrate) relative to wild types (Muoio et al 2002). As fatty acid stores are depleted or become unusable (as in the PPARα knockout condition described above), gluconeogenesis from other substrates becomes increasingly important including muscle protein catabolism in situ for supporting muscle function as well as releasing glutamine (Marliss et al 1971) and alanine (Felig et al 1970A) which can be recycled to glucose by gluconeogenesis in the kidney (Goodman et al 1966, Kashiwaya et al 1994, Cahill 2006). Renal gluconeogenesis from glutamine and alanine supports two fifths of new glucose production while the remaining three fifths is produced in liver from, (a) alanine derived from muscle and nonhepatic splanchnic bed, (b) recycled lactate and pyruvate from red blood cells and renal medulla, (c) glycerol from adipose lipolysis and (d) small amounts of β-hydroxybutyrate are recycled to glucose (Cahill 2006). Blood concentrations of alanine exert control over hepatic glucose production and thus also represent a diagnostic of alanine contribution from muscle to support gluconeogenesis (Cahill 2006, Felig et al 1970B). In prolonged starvation events, the catabolism of muscle protein for gluconeogenesis in order to support systemic energy needs results in loss of muscle mass which contributes to loss of overall body weight. Although it has not yet been investigated experimentally, it is plausible based on the results described above for Muoio et al (2002) that diminished PPARα signaling capacity could exacerbate muscle wasting in long-term fasting and/or malnutrition events.

How it is measured or detected:
Methods that have been previously reviewed and approved by a recognized authority should be included in the Overview section above. All other methods, including those well established in the published literature, should be described here. Consider the following criteria when describing each method: 1. Is the assay fit for purpose? 2. Is the assay directly or indirectly (i.e. a surrogate) related to a key event relevant to the final adverse effect in question? 3. Is the assay repeatable? 4. Is the assay reproducible?
Glutamate and glutamine were measured in fresh plasma taken from human subjects that were fasted and those in a postabsorptive state using enzymatic assays (Mariliss et al 1971). In Kashiwaya et al (1994), perfused rat hearts were prepared for metabolic flux experiments. Measurement of enzyme kinetics involved in glycoloysis and gluconeogenesis were measured using fluorometric procedures measuring the oxidation or reduction of pyridine nucleotides. Radio-labeled substrates were used to track metabolite flux during glucolysis / gluconeogenesis. Goodman et al provided in vitro assessment of gluconeogenic capacity of renal cortex in rats. Glutamatic acid and other ketogenic substrates were added and measure in the system and measured as net glucose content. All amino acids were measured in Felig et al (1970A), however the analytical methods that were references were not found using Google Scholar search. In Muoio et al (2002), blood glucose, lactate and β-hydroxybutyrate were measured in blood serum while capacity for beta oxidation of fatty acids was determined by measuring the nonesterified fatty acids in blood serum.

Taxonomic applicability:
Evidence for mouse was provided in (Cahill 2006, Marliss et al 1971, Gelig et al 1970A, 1970B). Evidence for rat was provided in Kashiwaya et al 1994, Goodman et al 1966). Evidence for human was provided in (Cahill 2006).

References:
Cahill GF, Jr. Fuel metabolism in starvation. Annu Rev Nutr 2006, 26:1-22.
Felig P, Pozefsky T, Marliss E, Cahill GF, Jr.: Alanine: key role in gluconeogenesis. Science 1970A, 167(3920):1003-1004.
Felig P, Marliss E, Pozefsky T, Cahill GF, Jr.: Amino acid metabolism in the regulation of gluconeogenesis in man. Am J Clin Nutr 1970B, 23(7):986-992.
Goodman AD, Fuisz RE, Cahill GF: Renal gluconeogenesis in acidosis, alkalosis, and potassium deficiency: its possible role in regulation of renal ammonia production. J Clin Invest 1966, 45(4):612-619.
Kashiwaya Y, Sato K, Tsuchiya N, Thomas S, Fell DA, Veech RL, Passonneau JV: Control of glucose utilization in working perfused rat heart. J Biol Chem 1994, 269(41):25502-25514.
Marliss EB, Aoki TT, Pozefsky T, Most AS, Cahill GF: Muscle and splanchnic glutamine and glutamate metabolism in postabsorptive and starved man. J Clin Invest 1971, 50(4):814-817.
Muoio, D.M., MacLean, P.S., Lang, D.B., Li, S., Houmard, J.A., Way, J.M., Winegar, D.A., Corton, J.C., Dohm, G.L., Kraus, W.E., 2002. Fatty acid homeostasis and induction of lipid regulatory genes in skeletal muscles of peroxisome proliferator-activated receptor (PPAR) alpha knock-out mice. Evidence for compensatory regulation by PPAR delta. J. Biol. Chem. 277, 26089-26097.